# nhaAR

Organism: Escherichia coli K-12 MG1655
Source: RegulonDB 14.5
Location: 17489-19620, forward strand
Promoter sequences: the transcription start is the capital letter

Genes in order:
1. nhaA (b0019): Na+:H+ antiporter NhaA
2. nhaR (b0020): DNA-binding transcriptional activator NhaR

Transcription units:
- nhaR; activated by YdeO. Weak evidence.
- nhaA, nhaR, from promoter nhaAp2 (sigma38), start -172 from nhaA, sequence tacttttcctaattaatccctcaggaatcctcaccttaagctatgattatctaggcttagGgtcactcgtgagcgcttaca. Strong evidence, PMID 11133959, 22037401.
- nhaA, nhaR, from promoter nhaAp1 (sigma70), start -31 from nhaA, sequence aattattcctacactataatctgattttaacgatgattcgtgcggggtaaaatagtaaaaAcgatctattcacctgaaaga; activated by NhaR-Na+; repressed by H-NS. Strong evidence, PMID 11133959, 22037401, 1316901, 18174134, 10207920.
